hist2h2l (ZFIN:ZDB-GENE-031118-36)
GO-CAM causal activity model. Organism: Danio rerio.

Other statements:
- hist2h2l (located in chromatin) [direct assay: PMID 22155959]